LINC01539 (Homo sapiens): relations recorded in Comparative Toxicogenomics Database

LINC01539 is affected by S-(1,2-dichlorovinyl)-L-cysteine [PMID 35811015]; lipopolysaccharide [PMID 35811015]; propofol [PMID 35238236].